Source: MiMeDB, the Microbial Metabolites Database

Reactions (main precursor => main product):
4-Fluoromuconolactone => 2-Maleylacetate; enzyme: Putative carboxymethylenebutenolidase; found in 1 microbe, among them Escherichia coli; source PathBank
5-Fluoromuconolactone => 2-Maleylacetate; enzyme: Putative carboxymethylenebutenolidase; found in 1 microbe, among them Escherichia coli; source PathBank

Reaction type: Carboxylic ester bond hydrolysis